# TRAP complex
Organism: Canis lupus familiaris
Source: CORUM 5.0

Subunits:
- SSR1
- SSR2
- SSR3
- SSR4